Organism: Homo sapiens

Steps (the source gives no order; links and order are inferred where one step's product is used by another):

1. Complex assembly
Equation: CXCR4/g-alpha-q + SDF-1 (CXCL12) [extracellular region] → SDF-1/CXCR4/g-alpha-q
Where:
  CXCR4/g-alpha-q = complex of G-alpha-q (GNAQ), CXCR4
  SDF-1/CXCR4/g-alpha-q = complex of G-alpha-q (GNAQ), SDF-1 (CXCL12), CXCR4
Followed by: step 2, step 4

2.
Equation: PLC-gamma (PLCG1) → PLC-gamma (PLCG1) {active}
Catalysed by: SDF-1/CXCR4/g-alpha-q
Followed by: step 3

3.
Equation: PIP2 → IP3 + DAG
Catalysed by: PLC-gamma (PLCG1) {active}

4. Complex assembly
Equation: G-alpha-i/G-beta/G-gamma → G-alpha-I (GNAI1) + g-gamma/g-beta
Catalysed by: SDF-1/CXCR4/g-alpha-q
Inhibitors (-): Pertussis toxin
Where:
  G-alpha-i/G-beta/G-gamma = complex of G-alpha-I (GNAI1), G-gamma (GNGT1), G-beta (GNB1)
  g-gamma/g-beta = complex of G-gamma (GNGT1), G-beta (GNB1)
Followed by: step 5, step 6, step 7, step 8

5.
Equation: PI3K-gamma (PIK3C2G) → PI3K-gamma (PIK3C2G) {active}
Catalysed by: G-alpha-I (GNAI1)

6.
Equation: PI3K-gamma (PIK3C2G) → PI3K-gamma (PIK3C2G) {active}
Catalysed by: g-gamma/g-beta

7.
Equation: PI3K → PI3K {active}
Catalysed by: g-gamma/g-beta
Where:
  PI3K = complex of PI3K regulatory subunit polypeptide 1 (PIK3R1), phosphatidylinositol-4,5-bisphosphate 3-kinase (PIK3CA)
  PI3K {active} = complex of PI3K regulatory subunit polypeptide 1 (PIK3R1), phosphatidylinositol-4,5-bisphosphate 3-kinase (PIK3CA)

8.
Equation: RAS (HRAS) + guanosine 5`-triphosphate → RAS (HRAS) {active} + nucleoside diphosphate
Catalysed by: g-gamma/g-beta

9. Complex assembly
Equation: CXCR4/g-alpha-q + gp120 (155971) [extracellular region] → gp120/CXCR4/g-alpha-q
Where:
  gp120/CXCR4/g-alpha-q = complex of gp120 (155971), G-alpha-q (GNAQ), CXCR4

Participating genes (12): 155971, CXCL12, CXCR4, GNAI1, GNAQ, GNB1, GNGT1, HRAS, PIK3C2G, PIK3CA, PIK3R1, PLCG1

These steps make up the pathway: cxcr4 signaling pathway
BioCarta (as imported by the Pathway Interaction Database) cxcr4pathway